Ortholog: ribose 1,5-bisphosphate isomerase
KEGG ortholog K18237
EC: 5.3.1.29

Reactions catalysed:
  D-Ribose 1,5-bisphosphate <=> D-Ribulose 1,5-bisphosphate (R10555)

Pathways:
  Pentose phosphate pathway (map00030)
  Metabolic pathways (map01100)

Modules:
  Pentose bisphosphate pathway (nucleoside degradation), archaea, nucleoside/NMP => 3-PGA/glycerone phosphate (M00968)

Functional classification:
  Enzymes > 5. Isomerases > 5.3  Intramolecular oxidoreductases > 5.3.1  Interconverting aldoses and ketoses, and related compounds > 5.3.1.29  ribose-1,5-bisphosphate isomerase

Cross-references:
  COG: COG1184
  GO: 0043917

References:
  Aono R et al. Enzymatic characterization of AMP phosphorylase and ribose-1,5-bisphosphate isomerase functioning in an archaeal AMP metabolic pathway. J Bacteriol 194:6847-55 (2012) PMID:23065974
